A KEGG ortholog group

Functional classification:
  KEGG Orthology (KO) > Brite Hierarchies > Protein families: genetic information processing > Ubiquitin system
  Enzymes > 2. Transferases > 2.3  Acyltransferases > 2.3.2  Aminoacyltransferases > 2.3.2.27  RING-type E3 ubiquitin transferase
  Ubiquitin system > Ubiquitin ligases (E3) > Single Ring-finger type E3 > Other single Ring-finger type E3

This ortholog is E3 ubiquitin-protein ligase BAH.
KEGG ortholog K16275
Symbol: BAH, NLA
EC: 2.3.2.27

Genes in model organisms:
  Arabidopsis thaliana (thale cress): NLA, AT2G38920
  Oryza sativa japonica (Japanese rice): OsJ_11925, OsJ_25542

References:
  Peng M et al. A mutation in NLA, which encodes a RING-type ubiquitin ligase, disrupts the adaptability of Arabidopsis to nitrogen limitation. Plant J 50:320-37 (2007) PMID:17355433
